ADIG (Homo sapiens): relations recorded in Comparative Toxicogenomics Database
Pathway Commons computed the links between genes from records about chemicals. Many just mean that two genes share a chemical or a treatment in the cited papers.

ADIG is affected by CGP 52608 [PMID 28238834]; Resveratrol [PMID 23557933]; benzo[a]pyrene [PMID 27901495]; rotenone [PMID 29955902].
ADIG is in a complex with RORA.